Putative dethiobiotin synthetase (ynfK, b1593, UniProt P0A6E9); also called DTB synthetase, DTBS, Dethiobiotin synthase

Organism: Escherichia coli K-12 MG1655
EC: 6.3.3.3
General function: Involved in magnesium ion binding
Specific function: ATP + 7,8-diaminononanoate + CO(2) = ADP + phosphate + dethiobiotin

Metabolites:
7,8-Diaminononanoate; Adenosine triphosphate; ADP; Carbon dioxide; Dethiobiotin; Hydrogen ion; Inorganic phosphate; Phosphate

Gene Ontology:
Function: adenyl nucleotide binding; adenyl ribonucleotide binding; ATP binding; binding; catalytic activity; cation binding; cyclo-ligase activity; dethiobiotin synthase activity; ion binding; ligase activity; ligase activity, forming carbon-nitrogen bonds; magnesium ion binding; metal ion binding; nucleoside binding; purine nucleoside binding
Process: biotin biosynthetic process; biotin metabolic process; metabolic process; small molecule metabolic process; vitamin metabolic process; water-soluble vitamin metabolic process

References:
PMID 9097039, PMID 9278503, PMID 16738553